# THO complex subunit 5
KEGG ortholog K13174
Symbol: THOC5

## Pathways
- Nucleocytoplasmic transport (map03013)
- Spliceosome (map03040)

## Functional classification
- KEGG Orthology (KO) > Brite Hierarchies > Protein families: genetic information processing > Messenger RNA biogenesis
- KEGG Orthology (KO) > Brite Hierarchies > Protein families: genetic information processing > Spliceosome
- Messenger RNA biogenesis > Eukaryotic type > mRNA surveillance and transport factors > Transport factors > TREX complex
- Spliceosome > Other splicing related proteins > Spliceosome associated proteins (SAPs) > TREX complex

## Genes in model organisms
- Homo sapiens (human): THOC5
- Mus musculus (house mouse): Thoc5
- Drosophila melanogaster (fruit fly): thoc5
- Caenorhabditis elegans (nematode): thoc-5
- Arabidopsis thaliana (thale cress): THO5
- Rattus norvegicus (rat): Thoc5
- Danio rerio (zebrafish): thoc5
- Oryza sativa japonica (Japanese rice): 4330841

## Cross-references
- TC: 3.A.22.1

## References
- Katahira J et al. Adaptor Aly and co-adaptor Thoc5 function in the Tap-p15-mediated nuclear export of HSP70 mRNA. EMBO J 28:556-67 (2009) doi:10.1038/emboj.2009.5
